AIM20 (SGD:S000001420)
Organism: Saccharomyces cerevisiae S288C
Type: Gene Ontology causal activity model

Annotated activities:
- AIM20 has no recorded molecular function [no data found: GO_REF:0000015]
- AIM20 has no recorded biological process [no data found: GO_REF:0000015]
Other statements:
- AIM20 (located in cytoplasm) [high throughput direct assay: PMID 22842922]
- AIM20 (located in fungal-type vacuole) [high throughput direct assay: PMID 14562095]
- AIM20 (located in nucleus) [high throughput direct assay: PMID 22842922]